# Crtc2 (CREB regulated transcription coactivator 2)

Organism: Rattus norvegicus
Source: PhosphoSitePlus regulatory sites

Modified sites with a known effect (1):
- S171 phosphorylation: SALNRTSsDSALHTS | domain TORC_M | function: activity, induced | PMID 32020874

Protein type: Transcription, coactivator/corepressor
UniProt: Q3LRZ1
